# zinc finger MYND domain-containing protein 19
KEGG ortholog K24632
Symbol: ZMYND19

## Functional classification
- KEGG Orthology (KO) > Brite Hierarchies > Protein families: signaling and cellular processes > Domain-containing proteins not elsewhere classified
- Domain-containing proteins not elsewhere classified > Zinc finger domain-containing proteins > MYND-type zinc finger domain-containing proteins

## Genes in model organisms
- Homo sapiens (human): ZMYND19
- Mus musculus (house mouse): Zmynd19
- Rattus norvegicus (rat): Zmynd19
- Danio rerio (zebrafish): zmynd19

## References
- Bachner D et al. MIZIP, a highly conserved, vertebrate specific melanin-concentrating hormone receptor 1 interacting zinc-finger protein. FEBS Lett 526:124-8 (2002) PMID:12208518
